One subsystem of Smallbone2013 - Yeast metabolic model with modular rate law, merged with Pritchard 2002 (BioModels BIOMD0000000473), a genome-scale metabolic model of Saccharomyces cerevisiae S288C: 1 reaction.
The model assigns no subsystems; reactions are grouped by the KEGG pathway of their KEGG reaction, so a group may be only a fragment of its pathway.

- dolichyl phosphate + GDP-alpha-D-mannose ⇌ dolichyl D-mannosyl phosphate + GDP in the cell. dolichyl-phosphate D-mannosyltransferase, no gene assigned.

Subsystem: N-Glycan biosynthesis